Thermodynamics of the reactions of nucleotide pyrophosphatase (EC 3.6.1.9), NIST TECRDB

NAD(aq) + H2O(l) = β-nicotinamide mononucleotide(aq) + AMP(aq)
  Ohlmeyer P.; Shatas R.; Arch. Biochem. Biophys.; 36 411 (1952). Method: calorimetry. Buffer: potassium phosphate (0.097 mol dm-3).
  - ΔH -54.6 kJ/mol, T 306.15 K, pH 7.0